A drug

[Properties]
Component: Fluticasone propionate, Formoterol fumarate hydrate

[Efficacy]
Antiasthmatic

[Metabolism]
Enzyme: CYP3A4, UGT

[Interactions]
Drug interaction

[Class]
Metabolizing enzyme substrate
DG01633  CYP3A/CYP3A4 substrate
DG02913  CYP3A4 substrate
DG02924  UGT substrate

This drug is Fluticasone propionate and formoterol fumarate hydrate.
KEGG drug D10506
Also called: Flutiform (TN)

[Classification]
Anatomical Therapeutic Chemical (ATC) classification > R RESPIRATORY SYSTEM > R03 DRUGS FOR OBSTRUCTIVE AIRWAY DISEASES > R03A ADRENERGICS, INHALANTS > R03AK Adrenergics in combination with corticosteroids or other drugs, excl. anticholinergics > R03AK11 Formoterol and fluticasone
Therapeutic category of drugs in Japan > 2  Agents affecting individual organs > 22  Respiratory organ agents > 229  Miscellaneous > 2290  Miscellaneous
Drug groups > Metabolizing enzyme substrate > DG01633  CYP3A/CYP3A4 substrate > DG02913  CYP3A4 substrate
Drug groups > Metabolizing enzyme substrate > DG02924  UGT substrate
Drug metabolizing enzymes and transporters [br08309.html] > Drug metabolizing enzymes

[Comment]
Fluticasone propionate is primarily metabolized by CYP3A4.
Formoterol is primarily metabolized by UDP-glucuronosyltransferase (UGT).
Therapeutic category: 2290
ATC code: R03AK11
Product: D10506<JP>

[Cross-references]
PubChem: 172232599
